ADCY1: pathway-derived functional interactions
Reactome functional interaction network. Organism: Homo sapiens.

ADCY1 acts on [activation] CAP1.
ADCY1 acts on and is acted on by [activation, catalysis, same complex, shared input] GNAL.
ADCY1 inhibits (-) and is acted on by [activation, catalysis, inhibition, same complex, shared input] GNAS.
ADCY1 is acted on by [activation, same complex, same reaction, shared input] GNAI1, GNAI2, GNAI3, GNAZ.
ADCY1 is acted on by [activation] EDN1, EDNRA, GNAO1, GNGT1, IL1A, PRKCE, PTGER1, S1PR1.
ADCY1 is functionally linked, without direction, to [same complex, same reaction, shared input] GNAT3.
ADCY1 is functionally linked, without direction, to [same complex, same reaction] CALM3.
ADCY1 is functionally linked, without direction, to [same reaction] ADCY2, ADCY3, ADCY4, ADCY5, ADCY6, ADCY7, ADCY8, ADCY9, ADRB2, HRAS.